D-Altrose (cpd03880) in ModelSEED biochemistry

formula C6H12O6, charge 0, mass 180.0; SMILES OC[C@H]1OC(O)[C@@H](O)[C@H](O)[C@@H]1O; InChIKey WQZGKKKJIJFFOK-RSVSWTKNSA-N

Synonyms: aldehydo-D-altrose; D-altro-Hexose; D-altropyranose; D-altropyranoses

KEGG C06464; MetaCyc ALTROSE, Aldehydo-D-altrose, D-altropyranoses

Formed in:
- H2O [inside] + ATP [inside] + D-Altrose [outside] => ADP [inside] + Phosphate [inside] + H+ [inside] + D-Altrose [inside] (rxn18362, EC 3.6.3.17)
- D-Altrose [outside] <=> D-Altrose [inside] (rxn29373)
- H+ [outside] + D-Altrose [outside] <=> H+ [inside] + D-Altrose [inside] (rxn29543)
- D-Altrose <=> D-Altrose (rxn60782)
Consumed in:
- D-Altrose <=> D-Psicose (rxn44278, EC 5.3.1.3)